Organism: Homo sapiens
Source: UniProt tissue, tissue

Members (11):
1. ANKRD37, ASAP3, DHX32, GIMAP8, KIFBP, NME4, OPRL1, P2RY10, RAPGEF2, SLC2A9, TEX101

Category: Blood leukocytes